# cptp, ceramide-1-phosphate transfer protein (Danio rerio)

Lipid-related gene in the LIPID MAPS Proteome Database (LMP012241). Gene ID 791641. UniProt Q6DBQ8.

Synonyms: gltpd1; fb75f03; zgc:92000; wu:fb75f03
Function: Mediates the intracellular transfer of ceramide-1- phosphate between organelle membranes and the cell membrane. Required for normal structure of the Golgi stacks. Can bind phosphoceramides with a variety of aliphatic chains, but has a preference for lipids with saturated C16:0 or monounsaturated C18:1 aliphatic chains, and is inefficient with phosphoceramides containing lignoceryl (C24:0). Plays a role in the regulation of the cellular levels of ceramide-1-phosphate, and thereby contributes to the regulation of phospholipase PLA2G4A activity and the release of arachidonic acid. Has no activity with galactosylceramide, lactosylceramide, sphingomyelin, phosphatidylcholine, phosphatidic acid and ceramide (By similarity). {ECO:0000250}.
Similarity: Belongs to the GLTP family. {ECO:0000305}.
Subcellular Location: Cytoplasm, cytosol {ECO:0000250}. Golgi apparatus, trans-Golgi network membrane {ECO:0000250}; Peripheral membrane protein {ECO:0000250}. Cell membrane {ECO:0000250}; Peripheral membrane protein {ECO:0000250}; Cytoplasmic side {ECO:0000250}. Endosome membrane {ECO:0000250}; Peripheral membrane protein {ECO:0000250}. Nucleus outer membrane {ECO:0000250}; Peripheral membrane protein {ECO:0000250}.
GO function: ceramide 1-phosphate binding (ISS); ceramide 1-phosphate transporter activity (ISS); glycolipid binding (IEA); glycolipid transporter activity (IEA); phospholipid binding (ISS); phospholipid transporter activity (ISS)
GO process: ceramide 1-phosphate transport (ISS)
GO component: endosome (IEA); Golgi apparatus (IEA); nucleus (IEA); plasma membrane (IEA)
Domains: Glycolipid transfer protein domain